MNXR95133: Alpha-Aminobutyryl histidine hydrolase

Reaction: L-histidine + 4-aminobutanoate = L-homocarnosine + H2O
Mass and charge balanced.
Compounds:
- L-histidine (MNXM1107769; chebi:57595), C6H9N3O2, charge 0, SMILES [NH3+][C@@H](CC1=CNC=N1)C(=O)[O-]
- 4-aminobutanoate (MNXM192; chebi:59888), C4H9NO2, charge 0, SMILES [NH3+]CCCC(=O)[O-]
- L-homocarnosine (MNXM56612; chebi:143075), C10H16N4O3, charge 0, SMILES [NH3+]CCCC(=O)N[C@@H](CC1=CNC=N1)C(=O)[O-]
- H2O (WATER; mnx:WATER), H2O, charge 0, SMILES [H]O[H]
EC numbers: 3.4.13.18 (cytosol non-specific dipeptidase); 3.4.13.20 (beta-Ala-His dipeptidase); 3.4.13.3 (Transferred entry: 3.4.13.18 and 3.4.13.20); 3.4.13.5 (Xaa-methyl-His dipeptidase)

The same reaction in each source database:
- BiGG AABHH (Alpha-Aminobutyryl histidine hydrolase): H2O H2O + Homocarnosine = 4-Aminobutanoate + L-Histidine
- BiGG r0466 (Alpha-Aminobutyryl histidine hydrolase Urea cycle and metabolism of amino groups): 4-Aminobutanoate + L-Histidine = H2O H2O + Homocarnosine
- BiGG r0466_1 (Alpha-Aminobutyryl Histidine Hydrolase): 4-Aminobutanoate + L-Histidine = H+ + H2O H2O + Homocarnosine
- KEGG R01992 (alpha-aminobutyryl histidine hydrolase): Homocarnosine + H2O <=> 4-Aminobutanoate + L-Histidine
- MetaCyc RXN-19944: homocarnosine + H2O => 4-aminobutanoate + L-histidine
- Rhea 59572: L-homocarnosine + H2O = 4-aminobutanoate + L-histidine
- SABIO-RK 2032: H2O + Homocarnosine = L-Histidine + 4-Aminobutanoate
- ModelSEED rxn01464 (alpha-Aminobutyryl histidine hydrolase; R01992): H2O + Homocarnosine = L-Histidine + GABA
- VMH r0466: Water + h + Homocarnosine => 4-Aminobutanoate + L-histidine
